MNXR171579: reaction in the MetaNetX namespace

Reaction: a 5'-end NAD(+)-phospho-ribonucleoside in snoRNA (MNXM1091143) + H2O (WATER) = a 5'-end phospho-ribonucleoside in snoRNA (MNXM1091144) + NAD(+) (MNXM8)
Not balanced or not checked.
Compounds:
- a 5'-end NAD(+)-phospho-ribonucleoside in snoRNA (MNXM1091143; rheaG:15699)
- H2O (WATER; mnx:WATER), H2O, charge 0, SMILES [H]O[H]
- a 5'-end phospho-ribonucleoside in snoRNA (MNXM1091144; rheaG:15700)
- NAD(+) (MNXM8; chebi:57540), C21H26N7O14P2, charge -1, SMILES NC(=O)C1=CC=C[N+]([C@@H]2O[C@H](COP(=O)([O-])OP(=O)([O-])OC[C@H]3O[C@@H](N4C=NC5=C4N=CN=C5N)[C@H](O)[C@@H]3O)[C@@H](O)[C@H]2O)=C1

The same reaction in each source database:
- Rhea 60892: a 5'-end NAD(+)-phospho-ribonucleoside in snoRNA + H2O = a 5'-end phospho-ribonucleoside in snoRNA + NAD(+) + H(+)
